Pathway: S-adenosyl-L-methionine biosynthesis
Organism: Latilactobacillus sakei subsp. sakei (strain 23K) (Lactobacillus sakei subsp. sakei)

Class: Amino-acid biosynthesis

Sub-pathway: S-adenosyl-L-methionine from L-methionine
Step 1 of 1: S-adenosylmethionine synthase, gene metK (LCA_0468), UniProt Q38YF8, EC 2.5.1.6
  L-methionine + ATP + H2O = S-adenosyl-L-methionine + phosphate + diphosphate [RHEA:21080]
  Cofactors: Mg(2+), K(+)
  Location: Cytoplasm
  Evidence for the pathway: by sequence model
